Pathway figure: Investigation of proteins important for microcirculation using in vivo microdialysis after glucose provocation: a proteomic study
Paper: Investigation of proteins important for microcirculation using in vivo microdialysis after glucose provocation: a proteomic study. Alexandra Högstedt, et al. Sci Rep. 2021;11:19093. PMC8476624, F6
Possible Homo sapiens genes, matched automatically to the figure's text: APOC3, C1RL, AMBP, APOB, APOH, HBA1, AFP, APOA2, APOA1, HP, HBB, AZGP1, CP, ACE, LRG1, F2, AGT, SERPINC1, AHSG, ORM1, KNG1, ALB, REN, BDKRB2, ORM2, F9, F10, AFM, A1BG, SERPING1, TTR, PGLYRP2, ATRN, RBP4, BTD

Caption: Extended pathway analysis of proteins associated with vascular actions of the proteins most important for the separation before (baseline) and after glucose provocation using the STRING database. Vascular pathways highlighted: red = vasodilation, blue = regulation of cellular response to insulin stimulus, green = regulation of blood vessel diameter, yellow = positive regulation of nitric oxide biosynthetic process, turquoise = regulation of vasoconstriction, orange = vasoconstriction, purple = regulation of tube diameter, brown = regulation of blood pressure. PPI enrichment was < 1.0E−16. Proteins involved in vascular pathways: AGT = Angiotensinogen, KNG = Kininogen-1, AHSG = Alpha-2-HS-glycoprotein, HBB = Hemoglobin subunit beta, ACE = Angiotensin converting enzyme, REN = Renin, BDKRB2 = B2 bradykinin receptor.
